fluoranthene
Chrysemys picta, Comparative Toxicogenomics Database, MeSH C007738

Interactions in context:
- fluoranthene inhibits the reaction [[6-fluorotestosterone co-treated with Norgestrel] binds to and results in increased activity of AR protein] (PMID 33049310)
- fluoranthene binds to and results in increased activity of ESR1 protein (PMID 33049310)
